An enzyme

## Reaction
  S-(hydroxymethyl)glutathione = glutathione + formaldehyde

## Reactions in KEGG
  Glutathione + Formaldehyde <=> S-(Hydroxymethyl)glutathione (R06982)

## Substrates
  S-(hydroxymethyl)glutathione

## Products
  glutathione; formaldehyde

## Pathways
  Methane metabolism (map00680)
  Metabolic pathways (map01100)
  Microbial metabolism in diverse environments (map01120)

The enzyme described above: S-(hydroxymethyl)glutathione synthase
EC 4.4.1.22
Class: Lyases > Carbon-sulfur lyases > Carbon-sulfur lyases (only sub-subclass identified to date)
Systematic name: S-(hydroxymethyl)glutathione formaldehyde-lyase (glutathione-forming)
Also called: glutathione-dependent formaldehyde-activating enzyme; Gfa; S-(hydroxymethyl)glutathione formaldehyde-lyase

## Comment
  The enzyme from Paracoccus denitrificans accelerates the spontaneous reaction in which the adduct of formaldehyde and glutathione is formed, i.e. the substrate for EC 1.1.1.284, S-(hydroxymethyl)glutathione dehydrogenase, in the formaldehyde-detoxification pathway.

## Orthologs
  S-(hydroxymethyl)glutathione synthase (gfa, K03396)

## History
  EC 4.4.1.22 created 2005 (EC 1.2.1.1 created 1961, modified 1982, modified 2002, part transferred 2005 to EC 4.4.1.22)

## References
  Goenrich M et al. A glutathione-dependent formaldehyde-activating enzyme (Gfa) from Paracoccus denitrificans detected and purified via two-dimensional proton exchange NMR spectroscopy. J Biol Chem 277:3069-72 (2002) PMID:11741920
